Pathway figure: An overview of the study design
Paper: Assessing SNP-SNP Interactions among DNA Repair, Modification and Metabolism Related Pathway Genes in Breast Cancer Susceptibility. Yadav Sapkota, et al. PLoS One. 2013;8(6):e64896. PMC3670937, F1
